Organism: Escherichia coli O9:H4 (strain HS)

Member: tRNA-cytidine(32) 2-sulfurtransferase, gene ttcA (EcHS_A1461), UniProt A7ZZT7, EC 2.8.1.-
  cytidine(32) in tRNA + S-sulfanyl-L-cysteinyl-[cysteine desulfurase] + AH2 + ATP => 2-thiocytidine(32) in tRNA + L-cysteinyl-[cysteine desulfurase] + A + AMP + diphosphate + H(+) [RHEA:57048]
  Cofactors: Mg(2+), [4Fe-4S] cluster
  Location: Cytoplasm
  Evidence for the pathway: by sequence model
Member: Sulfur carrier protein TusA, gene tusA (EcHS_A3669), UniProt A8A5S8
  Location: Cytoplasm
  Function: Sulfur carrier protein involved in sulfur trafficking in the cell. Part of a sulfur-relay system required for 2-thiolation during synthesis of 2-thiouridine of the modified wobble base 5-methylaminomethyl-2-thiouridine (mnm(5)s(2)U) in tRNA. Interacts with IscS and stimulates its cysteine desulfurase activity. Accepts an activated sulfur from IscS, which is then transferred to TusD, and thus determines the direction of sulfur flow from IscS to 2-thiouridine formation. Also appears to be involved in sulfur transfer for the biosynthesis of molybdopterin.
  Evidence for the pathway: by sequence model

Pathway: tRNA modification in Escherichia coli O9:H4 (strain HS).
